tri-(2-ethylhexyl)trimellitate
Mus musculus, Comparative Toxicogenomics Database, MeSH C036101

Interactions in context:
- tri-(2-ethylhexyl)trimellitate binds to and results in increased activity of NR1I2 protein (PMID 33049310)
